miR-34 (microRNA-34)
Signalling relations curated in SPIKE. Organism: Homo sapiens.

Family with members: MIR34A, MIR34C, MIR34B
Upstream: TP53 activates (+) miR-34 by transcription regulation, acting on MIR34A [Kumamoto 2008, PMID 18451145]